Clarification of Arachidonic Acid Metabolic Pathway Intricacies
Clarification of Arachidonic Acid Metabolic Pathway Intricacies. Hatem Tallima. ACS Omega. 2021 Jun 22;6(24):15559-15563. PMC8223202, F1

Tyrosine radical-catalyzed cyclooxygenase and peroxidase activities on arachidonic acid (ARA). (A) Generation of the tyrosyl radical by an intramolecular electron transfer undergone by heme-containing Compound I of cyclooxygenases (COXs). (B) Conversion of prochiral to chiral carbon by hydrogen abstraction. (C) COX-1 activities via first, adding two molecules of oxygen to ARA (peroxidase) and second, forming the endoperoxide ring (synthase).
